Relations of Homo sapiens DZIP1L in Comparative Toxicogenomics Database, through Pathway Commons
Gene-to-gene relations here were derived automatically, often by joining two papers through a shared chemical. They need not mean that one gene acts on the other.

DZIP1L has its expression controlled by TGFB1 [PMID 30165855].
DZIP1L has its state changed by AQP7 [PMID 11972053, 32406909]; AQP9 [PMID 11972053, 19341753, 32406909]; AS3MT [PMID 28537708, 32406909]; CTSL [PMID 23968587, 32406909]; GSTO1 [PMID 16930657, 32406909]; PNP [PMID 12928150, 19248796, 32406909]; SLCO1B1 [PMID 16479312, 32406909].
DZIP1L is affected by 17beta-estradiol [PMID 30165855]; Resveratrol [PMID 23557933]; S-(1,2-dichlorovinyl)-L-cysteine [PMID 35811015]; arsenite(3-) [PMID 32406909]; benzo[a]pyrene [PMID 27901495, 30157460]; benzo[e]pyrene [PMID 30157460]; bisphenol A [PMID 31715268]; butanal [PMID 26079696]; ethylparaben [PMID 37690743]; lipopolysaccharide [PMID 35811015]; methapyrilene [PMID 30157460]; pentanal [PMID 26079696]; urethane [PMID 28818685].
DZIP1L is in a complex with G3BP1.